A KEGG ortholog group

Pathways:
- Salivary secretion (map04970)

Functional classification:
- KEGG Orthology (KO) > Brite Hierarchies > Protein families: metabolism > Peptidases and inhibitors
- Peptidases and inhibitors > Peptidase inhibitors > Family I25: cystatin family

Name of this ortholog: cystatin-D
KEGG ortholog K13901
Symbol: CST5

Genes in model organisms:
- Homo sapiens (human): CST5

Cross-references:
- GO: 0004869

References:
- Freije JP et al. Human cystatin D. cDNA cloning, characterization of the Escherichia coli expressed inhibitor, and identification of the native protein in saliva. J Biol Chem 268:15737-44 (1993) PMID:8340398
